OptFlux repository model iBP722: Alanine and Aspartate Metabolism
Organism: an organism that the file does not name
6 reactions and 6 genes.
The model file names no subsystems; reactions are grouped by the subsystem or pathway that their identifiers have in BiGG, VMH, KEGG or MetaCyc, so a group may be only a fragment of its pathway.

- L-Alanine <=> D-Alanine in the cytosol. alanine racemase (EC 5.1.1.1), encoded by Asuc_1426.
- NH4+ + L-Aspartate + ATP => AMP + L-Asparagine + Diphosphate in the cytosol. L-aspartate:ammonia ligase (AMP-forming) (EC 6.3.1.1), encoded by Asuc_0503.
- L-Asparagine + Water => NH4+ + L-Aspartate in the cytosol. L-Asparagine amidohydrolase (EC 3.5.1.1), encoded by Asuc_0140.
- L-Aspartate + 2-Oxoglutarate <=> L-Glutamate + Oxaloacetate in the cytosol. L-Aspartate:2-oxoglutarate aminotransferase (EC 2.6.1.1), encoded by Asuc_1574.
- L-Aspartate => NH4+ + Fumarate in the cytosol. L-Aspartate ammonia-lyase (EC 4.3.1.1), encoded by Asuc_0141.
- L-Aspartate <=> D-Aspartate in the cytosol. aspartate racemase (EC 5.1.1.13), encoded by Asuc_0230.